CELSR1 (Homo sapiens): relations recorded in Comparative Toxicogenomics Database
Pathway Commons computed the links between genes from records about chemicals. Many just mean that two genes share a chemical or a treatment in the cited papers.

CELSR1 has its state changed by AQP7 [PMID 11972053, 32406909]; AQP9 [PMID 11972053, 19341753, 32406909]; AS3MT [PMID 28537708, 32406909]; CTSL [PMID 23968587, 32406909]; CXCL8 [PMID 25435355, 28238931]; GSTO1 [PMID 16930657, 32406909]; HSPA1A [PMID 25435355, 31730894]; PNP [PMID 12928150, 19248796, 32406909]; SLCO1B1 [PMID 16479312, 32406909].
CELSR1 is affected by 17beta-estradiol [PMID 31614463]; 4,4'-sulfonyldiphenol [PMID 31601247]; Aflatoxin B2 alpha [PMID 30157460]; Arsenic Trioxide [PMID 20458559]; CGP 52608 [PMID 28238834]; FR900359 [PMID 37730182]; Manganese [PMID 17175027]; N(alpha)-methyl-L-tryptophan [PMID 31054353]; aflatoxin B1 [PMID 30157460]; all-trans-retinoic acid [PMID 23724009, 33167477]; aristolochic acid A [PMID 33212167]; arsenite(3-) [PMID 32406909]; benzo[a]pyrene [PMID 19770486, 20064835, 25435355, 27901495, 30157460]; benzo[e]pyrene [PMID 30157460]; bisphenol A [PMID 31601247]; butanal [PMID 26079696]; calcitriol [PMID 26485663]; cobalt dichloride [PMID 19376846, 24386269]; dioxygen [PMID 26516004]; doxorubicin [PMID 29803840]; formaldehyde [PMID 27905399]; fulvestrant [PMID 31601247]; manganese(II) chloride [PMID 17175027]; methapyrilene [PMID 30157460]; methylmercury chloride [PMID 28001369].
CELSR1 is affected by trichostatin A [PMID 28542535]; tris(2-butoxyethyl) phosphate [PMID 29024780]; urethane [PMID 28818685]; valproic acid [PMID 17963808, 21427059, 23179753, 25979313, 27188386, 27693483 and 2 more].
CELSR1 is in a complex with G3BP1; RORA.